Complex: PAT intramembrane chaperone complex
Organism: Homo sapiens
Complex Portal accession: CPX-7020
Also called: Asterix-CCDC47 complex

Intramembrane chaperone that minimizes the misfolding of multi-spanning membrane protein in the endoplasmic reticulum. The complex protects transmembrane domains (TMDs) during assembly by engaging nascent TMDs that contain unshielded hydrophilic side chains within the lipid bilayer. The protein is released upon correct folding. Acts as part of an ER translocon that functions co-translationally with SEC61 channel-forming translocon complex during biogenesis of multi-pass membrane proteins, along with the GEL multi-spanning membrane protein insertion complex (CPX-5606) and the BOS complex.

Properties: WDR83OSis the substrate-interacting subunit of the PAT complex, whereas CCDC47 is required to maintain the stability of WDR83OS.

Gene Ontology: endoplasmic reticulum membrane (GO:0005789); multi-pass translocon complex (GO:0160064); chaperone complex (GO:0101031); protein folding chaperone (GO:0044183); protein insertion into ER membrane (GO:0045048)

Components:
CCDC47 (PAT complex subunit CCDC47, UniProt Q96A33)
WDR83OS (PAT complex subunit Asterix, UniProt Q9Y284)

Evidence: physical interaction evidence used in manual assertion (ECO:0000353); intact:EBI-27085714
References: PMID 36261522, PMID 32814900